FPL 55712
Homo sapiens, Comparative Toxicogenomics Database, MeSH C006312

FPL 55712 results in decreased activity of protein:
- ALOX5 (PMID 2724698)
